Curated chemical-gene interactions, Comparative Toxicogenomics Database
Organism: Oncorhynchus mykiss

The compound results in increased expression of protein:
- CAPNS1, CASP12, CASP3, CASP7, CASP9 (PMID 29642045)

The compound results in increased expression of mRNA:
- CAPNS1, CASP7, ROCK1 (PMID 29642045)

Interactions in context:
- Calcium affects the reaction [the compound results in increased expression of CAPNS1 mRNA] (PMID 29642045)
- Calcium affects the reaction [the compound results in increased expression of CAPNS1 protein] (PMID 29642045)
- Calcium affects the reaction [the compound results in increased expression of CASP12 protein] (PMID 29642045)
- Calcium affects the reaction [the compound results in increased expression of CASP3 protein] (PMID 29642045)
- Calcium affects the reaction [the compound results in increased expression of CASP7 mRNA] (PMID 29642045)
- Calcium affects the reaction [the compound results in increased expression of CASP7 protein] (PMID 29642045)
- Calcium affects the reaction [the compound results in increased expression of CASP9 protein] (PMID 29642045)
- Calcium affects the reaction [the compound results in increased expression of ROCK1 mRNA] (PMID 29642045)

Effects on cell and tissue processes:
- Calcium affects the reaction [the compound affects calcium ion homeostasis], in Skull, Osteoblasts, Cells, Cultured (PMID 29642045)
- the compound affects calcium ion homeostasis, in Skull, Osteoblasts, Cells, Cultured (PMID 29642045)
- Calcium affects the reaction [the compound results in decreased cell population proliferation], in Skull, Osteoblasts, Cells, Cultured (PMID 29642045)
- the compound results in decreased cell population proliferation, in Skull, Osteoblasts, Cells, Cultured (PMID 29642045)

Compound: Sodium Fluoride (MeSH D012969)
